# Choline + NAD+ <=> Betaine aldehyde + NADH + H+
KEGG reaction R08557

[Equation]
Choline + NAD+ <=> Betaine aldehyde + NADH + H+

[Compounds]
NAD+ (C00003, C21H28N7O14P2)
NADH (C00004, C21H29N7O14P2)
H+ (C00080, H)
Choline (C00114, C5H14NO)
Betaine aldehyde (C00576, C5H12NO)

[Substrate-product pairs]
NAD+ / NADH (RC00001)
Choline / Betaine aldehyde (RC00087)

[Pathways]
Glycine, serine and threonine metabolism (map00260)
One carbon pool by folate (map00670)
Metabolic pathways (map01100)

[Modules]
Betaine biosynthesis, choline => betaine (M00555)

[Enzymes]
alcohol dehydrogenase (EC 1.1.1.1)

[Orthologs]
choline dehydrogenase (gbsB, K11440)

[Cross-references]
RHEA: 33054
